Reaction: trans-2',3,4,4',6'-pentahydroxychalcone (MNXM1371364) = homoeriodictyol chalcone (MNXM5784)
Not balanced or not checked.
Compounds:
- trans-2',3,4,4',6'-pentahydroxychalcone (MNXM1371364; chebi:48967), C15H12O6, charge 0, SMILES O=C(/C=C/C1=CC=C(O)C(O)=C1)C1=C(O)C=C(O)C=C1O
- homoeriodictyol chalcone (MNXM5784; chebi:80485), C16H14O6, charge 0, SMILES COC1=C(O)C=CC(/C=C/C(=O)C2=C(O)C=C(O)C=C2O)=C1

The same reaction in each source database:
- KEGG: Eriodictyol chalcone <=> Homoeriodictyol chalcone
- ModelSEED: Eriodictyol chalcone = Homoeriodictyol chalcone

Names: R08031

Source identifiers: KEGG R08031, ModelSEED rxn07821
MetaNetX MNXR111613
